Cobalamin regulon
Mesorhizobium loti MAFF303099, RegPrecise 3

Biological process: Cobalamin biosynthesis
Effector: Adenosylcobalamin
Regulator family: RF00174
Regulog: Cobalamin - Rhizobiales
Regulator type: RNA regulatory element
Size: 19 genes in 6 operons
Method: comparative genomics reconstruction; positions are relative to the first gene's start codon

Regulated operons:
Operon cfrX-cobW-cobN-cobG-cbiC-cbiL-cbiH
  Element: CTAAATCCGCTCCAG... at -414 (score 122.4)
  cfrX (mlr1374): Predicted metal-binding protein
  cobW (mlr1375): CobW GTPase involved in cobalt insertion for B12 biosynthesis
  cobN (mlr1377): CobN component of cobalt chelatase involved in B12 biosynthesis
  cobG (mlr1378): Cobalamin biosynthesis protein CobG
  cbiC (mlr1379): Cobalt-precorrin-8x methylmutase (EC 5.4.1.2)
  cbiL (mlr1380): Cobalt-precorrin-2 C20-methyltransferase (EC 2.1.1.130)
  cbiH (mlr1381): Cobalt-precorrin-3b C17-methyltransferase
Operon cfrX-btuD-btuF-btuC
  Element: TACGGTGGGTGCGTG... at -212 (score 131.3)
  cfrX (mlr8225): unknown protein
  btuD (mlr8227): Vitamin B12 ABC transporter, ATPase component BtuD
  btuF (mlr8228): Vitamin B12 ABC transporter, B12-binding component BtuF
  btuC (mlr8229): Vitamin B12 ABC transporter, permease component BtuC
Operon bluB
  Element: AAGGTCGCCGCCACT... at -241 (score 92.1)
  bluB (mll7468): Cobalamin biosynthesis protein BluB @ 5,6-dimethylbenzimidazole synthase, flavin destructase family
Operon mll6123
  Element: GTGATTGTGCGCATG... at -317 (score 130.9)
  mll6123: 5-methyltetrahydropteroyltriglutamate--homocysteine methyltransferase (EC 2.1.1.14)
Operon cbtB-cbtA-cobU-btuR
  Element: CTATAGTCATGCAGT... at -217 (score 120.7)
  cbtB (msl1310): Putative cobalt transporter, subunit CbtB
  cbtA (mll1309): Predicted cobalt transporter CbtA
  cobU (mll1308): Adenosylcobinamide-phosphate guanylyltransferase (EC 2.7.7.62)
  btuR (mll1306): Cob(I)alamin adenosyltransferase (EC 2.5.1.17)
Operon ardX-frdX
  Element: ATTAGATCATGTCAT... at -316 (score 105.8)
  ardX (mll5101): Phenylpropionate dioxygenase and related ring-hydroxylating dioxygenases, large terminal subunit
  frdX (mll5100): Flavodoxin reductases (ferredoxin-NADPH reductases) family 1
